Reaction: Gibberellin A8 (MNXM1364211) + 2-oxoglutarate (MNXM1368744) + O2 (MNXM735438) = CO2 (MNXM13) + succinate (MNXM25) + gibberellin A8-catabolite (MNXM8627) + H2O (WATER)
Mass and charge balanced.
Compounds:
- Gibberellin A8 (MNXM1364211; keggC:C03579), C19H24O7, charge 0, SMILES C=C1C[C@]23C[C@@]1(O)CC[C@H]2[C@@]12C[C@H](O)[C@H](O)[C@](C)(C(=O)O1)[C@H]2[C@@H]3C(=O)O
- 2-oxoglutarate (MNXM1368744; chebi:16810), C5H4O5, charge -2, SMILES O=C([O-])CCC(=O)C(=O)[O-]
- O2 (MNXM735438; chebi:15379), O2, charge 0, SMILES O=O
- CO2 (MNXM13; chebi:16526), CO2, charge 0, SMILES O=C=O
- succinate (MNXM25; chebi:30031), C4H4O4, charge -2, SMILES O=C([O-])CCC(=O)[O-]
- gibberellin A8-catabolite (MNXM8627; chebi:29604), C19H22O7, charge 0, SMILES C=C1C[C@]23C[C@@]1(O)CC[C@H]2C1=CC(=O)[C@H](O)[C@@](C)(C(=O)O)[C@H]1[C@@H]3C(=O)O
- H2O (WATER; mnx:WATER), H2O, charge 0, SMILES [H]O[H]

The same reaction in each source database:
- MetaCyc: gibberellin A8 + 2-oxoglutarate + dioxygen => H+ + gibberellin A8-catabolite + succinate + CO2 + H2O
- ModelSEED: O2 + 2-Oxoglutarate + Gibberellin A8 = H2O + CO2 + Succinate + H+ + Gibberellin A8-catabolite

Names: RXN-118.c
EC numbers: 1.14.11.-; 1.14.20
Source identifiers: MetaCyc RXN-118, ModelSEED rxn22149
MetaNetX MNXR117162
